Caption: Core Photorespiration Pathway and the Putative Photorespiration Glycolaldehyde Shunt. (A), Black arrows depict the flow of reactions constituting the core photorespiration pathway. Red arrows present the putative photorespiration glycolaldehyde shunt. The cellular compartments are shown in blue (peroxisome), green (chloroplast) and violet (mitochondria). The enzymes are presented in brown and are RUBISCO, ribulose-1,5-bisphosphate (RuBP) carboxylase/oxygenase; PGP, 2-phosphoglycolate phosphatase; GO, glycolate oxidase; GGAT, glutamate:glyoxylate aminotransferase; GDC, glycine decarboxylase; SHMT, serine hydroxymethyltransferase; SGAT, serine:glyoxylate aminotransferase; HPR1, peroxisomal hydroxypyruvate reductase; HPR2, cytosolic hydroxypyruvate reductase; ALDH, aldehyde dehydrogenase; GLYK, glycerate 3-kinase; GOGAT, ferredoxin (Fd)-dependent glutamate synthase; GS, glutamine synthetase. (B), The two general metabolic equations derived from the core photorespiration and the putative photorespiration glycolaldehyde shunt. The equations were obtained by assuming that the total hydroxypyruvate pool is either reduced to glycerate (for the core photorespiration) or decarboxylated to glycolaldehyde (for the glycolaldehyde shunt).
Paper: Aldehyde dehydrogenases and the hypothesis of a glycolaldehyde shunt pathway of photorespiration. Tagnon D. Missihoun, et al. Plant Signal Behav. 2018;13(3):e1449544. PMC5927671, Figure 1
Pathway figure: Core Photorespiration Pathway and the Putative Photorespiration Glycolaldehyde Shunt
